Pyruvate metabolism in Papiliotrema laurentii
Subsystem of papla-GEM, a genome-scale metabolic model of Papiliotrema laurentii. It holds 43 reactions and 54 genes.

1. acetyl-CoA synthetase nuclear (r_0114), EC 6.2.1.1
   acetate + ATP + coenzyme A -> acetyl-CoA + AMP + diphosphate  (nucleus)
   Genes: PAPLA_05332

2. homocitrate synthase (r_0543), EC 2.3.3.14
   2-oxoglutarate + acetyl-CoA + H2O -> coenzyme A + H+ + homocitrate  (nucleus)
   Genes: PAPLA_02473

3. aldehyde dehydrogenase (acetylaldehyde, NAD) (r_0174), EC 1.2.1.5
   acetaldehyde + H2O + NAD -> acetate + 2 H+ + NADH  (mitochondrion)
   Genes: PAPLA_00036 or PAPLA_01760 or PAPLA_02435 or PAPLA_03515 or PAPLA_04152 or PAPLA_04722 or PAPLA_05667

4. acetyl-CoA synthetase (r_0113), EC 6.2.1.1
   acetate + ATP + coenzyme A -> acetyl-CoA + AMP + diphosphate  (mitochondrion)
   Genes: PAPLA_05332

5. 2-isopropylmalate synthase (r_0025), EC 2.3.3.13
   3-methyl-2-oxobutanoate + acetyl-CoA + H2O -> 2-isopropylmalate + coenzyme A + H+  (mitochondrion)
   Genes: PAPLA_01848

6. acetyl-CoA C-acetyltransferase (r_0104), EC 2.3.1.9
   2 acetyl-CoA -> acetoacetyl-CoA + coenzyme A  (mitochondrion)
   Genes: PAPLA_00899 or PAPLA_01492 or PAPLA_01644

7. acetyl-Coa carboxylase (r_0108), EC 6.3.4.14, 6.4.1.2
   acetyl-CoA + ATP + bicarbonate -> ADP + H+ + malonyl-CoA + phosphate  (mitochondrion)
   Genes: PAPLA_05972

8. homocitrate synthase (r_1838), EC 2.3.3.14
   2-oxoglutarate + acetyl-CoA + H2O -> coenzyme A + H+ + homocitrate  (mitochondrion)
   Genes: PAPLA_02473

9. acetyl-CoA hydrolase (r_0111), EC 3.1.2.1
   acetyl-CoA + H2O -> acetate + coenzyme A + H+  (mitochondrion)

10. succinyl-CoA:acetate CoA transferase (r_4039), EC 3.1.2.1
   acetate + succinyl-CoA <-> acetyl-CoA + succinate  (mitochondrion)

11. aldehyde dehydrogenase (acetylaldehyde, NADP) (r_0175), EC 1.2.1.5
   acetaldehyde + H2O + NADP(+) -> acetate + 2 H+ + NADPH  (mitochondrion)
   Genes: PAPLA_00036 or PAPLA_01760 or PAPLA_02435 or PAPLA_03515 or PAPLA_04152 or PAPLA_04722 or PAPLA_05667

12. aldehyde dehydrogenase (indole-3-acetaldehyde, NAD) (r_0176), EC 1.2.1.5
   H2O + indol-3-ylacetaldehyde + NAD -> 2 H+ + indole-3-acetate + NADH  (mitochondrion)
   Genes: PAPLA_00036 or PAPLA_01760 or PAPLA_02435 or PAPLA_03515 or PAPLA_04152 or PAPLA_04722 or PAPLA_05667

13. aldehyde dehydrogenase (indole-3-acetaldehyde, NADP) (r_0178), EC 1.2.1.5
   H2O + indol-3-ylacetaldehyde + NADP(+) -> 2 H+ + indole-3-acetate + NADPH  (mitochondrion)
   Genes: PAPLA_00036 or PAPLA_01760 or PAPLA_02435 or PAPLA_03515 or PAPLA_04152 or PAPLA_04722 or PAPLA_05667

14. Aminobutyraldehyde dehydrogenase (r_0201), EC 1.2.1.5
   4-aminobutanal + H2O + NAD -> gamma-aminobutyrate + 2 H+ + NADH  (mitochondrion)
   Genes: PAPLA_00036 or PAPLA_01760 or PAPLA_02435 or PAPLA_03515 or PAPLA_04152 or PAPLA_04722 or PAPLA_05667

15. fumarase (r_0451), EC 4.2.1.2
   fumarate + H2O <-> (S)-malate  (mitochondrion)
   Genes: PAPLA_00459

16. malate dehydrogenase (r_0713), EC 1.1.1.37
   (S)-malate + NAD <-> H+ + NADH + oxaloacetate  (mitochondrion)
   Genes: PAPLA_04948 or PAPLA_04982

17. malic enzyme (NAD) (r_0718), EC 1.1.1.38
   (S)-malate + NAD -> carbon dioxide + NADH + pyruvate  (mitochondrion)
   Genes: PAPLA_02854 or PAPLA_03244 or PAPLA_05699 or PAPLA_06238

18. pyruvate dehydrogenase (r_0961), EC 1.2.4.1, 1.8.1.4, 2.3.1.12
   coenzyme A + NAD + pyruvate -> acetyl-CoA + carbon dioxide + NADH  (mitochondrion)
   Genes: PAPLA_04542 or (PAPLA_04816 and PAPLA_02580 and PAPLA_02484 and PAPLA_00369 and PAPLA_00369) or PAPLA_02883

19. malic enzyme (NADP) (r_0719), EC 1.1.1.38
   (S)-malate + NADP(+) -> carbon dioxide + NADPH + pyruvate  (mitochondrion)
   Genes: PAPLA_02854 or PAPLA_03244 or PAPLA_05699 or PAPLA_06238

20. fumarase, cytoplasmic (r_0452), EC 4.2.1.2
   fumarate + H2O <-> (S)-malate  (cytoplasm)
   Genes: PAPLA_00459

21. malate dehydrogenase, cytoplasmic (r_0714), EC 1.1.1.37
   (S)-malate + NAD <-> H+ + NADH + oxaloacetate  (cytoplasm)
   Genes: PAPLA_04948 or PAPLA_04982

22. phosphoenolpyruvate carboxykinase (r_0884), EC 4.1.1.49
   ATP + oxaloacetate -> ADP + carbon dioxide + phosphoenolpyruvate  (cytoplasm)
   Genes: PAPLA_06248

23. pyruvate kinase (r_0962), EC 2.7.1.40
   ADP + H+ + phosphoenolpyruvate -> ATP + pyruvate  (cytoplasm)
   Genes: PAPLA_05564

24. pyruvate carboxylase (r_0958), EC 6.4.1.1
   ATP + bicarbonate + pyruvate -> ADP + H+ + oxaloacetate + phosphate  (cytoplasm)
   Genes: PAPLA_04166 or PAPLA_05598 or PAPLA_05918

25. malic enzyme (NADP) cytoplasmic (t_0027), EC 1.1.1.40
   (S)-malate + NADP(+) -> carbon dioxide + NADPH + pyruvate  (cytoplasm)
   Genes: PAPLA_02854 or PAPLA_03244 or PAPLA_05699 or PAPLA_06238

26. hydroxyacylglutathione hydrolase (r_0553), EC 3.1.2.6
   (R)-S-lactoylglutathione + H2O -> (R)-lactate + glutathione + H+  (cytoplasm)
   Genes: PAPLA_02990

27. (R)-lactate:ferricytochrome-c 2-oxidoreductase (r_0001), EC 1.1.2.4, 1.1.99.-
   (R)-lactate [cytoplasm] + 2 ferricytochrome c [mitochondrion] -> 2 ferrocytochrome c [mitochondrion] + pyruvate [cytoplasm]
   Genes: (PAPLA_01906 and PAPLA_05450) or (PAPLA_05450 and PAPLA_02186)

28. hydroxyacylglutathione hydrolase (r_0554), EC 3.1.2.6
   (R)-S-lactoylglutathione + H2O -> (R)-lactate + glutathione + H+  (mitochondrion)
   Genes: PAPLA_02990

29. (R)-lactate:ferricytochrome-c 2-oxidoreductase (r_0002), EC 1.1.2.4, 1.1.99.-
   (R)-lactate + 2 ferricytochrome c -> 2 ferrocytochrome c + pyruvate  (mitochondrion)
   Genes: PAPLA_02186 and PAPLA_05450

30. L-lactaldehyde:NADP+ 1-oxidoreductase (r_0688), EC 1.1.1.-, 1.1.1.21, 1.1.1.265, 1.1.1.283
   H+ + methylglyoxal + NADPH -> (S)-lactaldehyde + NADP(+)  (cytoplasm)
   Genes: PAPLA_00107 or PAPLA_00155 or PAPLA_01202 or PAPLA_01753 or PAPLA_02343 or PAPLA_03365 or PAPLA_03526 or PAPLA_03552 or PAPLA_04010 or PAPLA_04731 or PAPLA_06040

31. aldehyde dehydrogenase (acetaldehyde, NADP) (r_0173), EC 1.2.1.4
   acetaldehyde + H2O + NADP(+) -> acetate + 2 H+ + NADPH  (cytoplasm)
   Genes: PAPLA_01760 or PAPLA_02435 or PAPLA_03515 or PAPLA_04152 or PAPLA_04722 or PAPLA_05667

32. acetyl-CoA synthetase (r_0112), EC 6.2.1.1
   acetate + ATP + coenzyme A -> acetyl-CoA + AMP + diphosphate  (cytoplasm)
   Genes: PAPLA_05332

33. 2-isopropylmalate synthase (r_0024), EC 2.3.3.13
   3-methyl-2-oxobutanoate + acetyl-CoA + H2O -> 2-isopropylmalate + coenzyme A + H+  (cytoplasm)
   Genes: PAPLA_01848

34. acetyl-CoA C-acetyltransferase (r_0103), EC 2.3.1.9
   2 acetyl-CoA -> acetoacetyl-CoA + coenzyme A  (cytoplasm)
   Genes: PAPLA_00899 or PAPLA_01492 or PAPLA_01644

35. acetyl-CoA carboxylase, reaction (r_0109), EC 6.3.4.14
   acetyl-CoA + ATP + bicarbonate -> ADP + H+ + malonyl-CoA + phosphate  (cytoplasm)
   Genes: PAPLA_00589 and PAPLA_05972

36. aldehyde dehydrogenase (indole-3-acetaldehyde, NADP) (r_0177), EC 1.2.1.4
   H2O + indol-3-ylacetaldehyde + NADP(+) -> 2 H+ + indole-3-acetate + NADPH  (cytoplasm)
   Genes: PAPLA_01760 or PAPLA_02435 or PAPLA_03515 or PAPLA_04152 or PAPLA_04722 or PAPLA_05667

37. (S)-lactate:ferricytochrome-c 2-oxidoreductase (r_0004), EC 1.1.2.3
   (S)-lactate [cytoplasm] + 2 ferricytochrome c [mitochondrion] -> 2 ferrocytochrome c [mitochondrion] + pyruvate [cytoplasm]
   Genes: PAPLA_05450 and PAPLA_04700

38. malate synthase (r_0717), EC 2.3.3.9
   acetyl-CoA + glyoxylate + H2O -> (S)-malate + coenzyme A + H+  (peroxisome)

39. malate dehydrogenase, peroxisomal (r_0715), EC 1.1.1.37
   (S)-malate + NAD <-> H+ + NADH + oxaloacetate  (peroxisome)
   Genes: PAPLA_04948 or PAPLA_04982

40. tetrahydrofolate aminomethyltransferase (r_1030), EC 1.4.4.2, 1.8.1.4, 2.1.2.10
   5,10-methenyl-THF + H2O -> 5-formyltetrahydrofolic acid + H+  (mitochondrion)
   Genes: PAPLA_06127 and PAPLA_02484 and PAPLA_00539

41. glycine-cleavage complex (lipoamide) (r_0505), EC 1.2.4.2, 1.4.4.2, 1.8.1.4, 2.1.2.10, 2.3.1.61
   dihydrolipoamide + NAD -> H+ + lipoamide + NADH  (mitochondrion)
   Genes: (PAPLA_03685 and PAPLA_02484 and PAPLA_01932) or PAPLA_03721 or (PAPLA_03685 and PAPLA_02484 and PAPLA_01932) or PAPLA_03721 or PAPLA_01932 or PAPLA_03721

42. oxoglutarate dehydrogenase (lipoamide) (r_0832), EC 1.2.4.2, 1.8.1.4, 2.3.1.61
   2-oxoglutarate + H+ + lipoamide -> carbon dioxide + S(8)-succinyldihydrolipoamide  (mitochondrion)
   Genes: (PAPLA_03685 and PAPLA_02484 and PAPLA_01932) or PAPLA_03721

43. oxoglutarate dehydrogenase (dihydrolipoamide S-succinyltransferase) (r_0831), EC 1.2.4.2, 1.8.1.4, 2.3.1.61
   coenzyme A + S(8)-succinyldihydrolipoamide -> dihydrolipoamide + succinyl-CoA  (mitochondrion)
   Genes: (PAPLA_03685 and PAPLA_02484 and PAPLA_01932) or PAPLA_03721

Genes: PAPLA_01848, PAPLA_00899, PAPLA_01492, PAPLA_01644, PAPLA_05972, PAPLA_00589, PAPLA_05332, PAPLA_01760, PAPLA_02435, PAPLA_03515, PAPLA_04152, PAPLA_04722, PAPLA_05667, PAPLA_00036, PAPLA_00459, PAPLA_03685, PAPLA_02484, PAPLA_01932, PAPLA_03721, PAPLA_02473, PAPLA_02990, PAPLA_00107, PAPLA_00155, PAPLA_01202, PAPLA_01753, PAPLA_02343, PAPLA_03365, PAPLA_03526, PAPLA_03552, PAPLA_04010, PAPLA_04731, PAPLA_06040, PAPLA_04948, PAPLA_04982, PAPLA_02854, PAPLA_03244, PAPLA_05699, PAPLA_06238, PAPLA_06248, PAPLA_04166, PAPLA_05598, PAPLA_05918, PAPLA_04542, PAPLA_04816, PAPLA_02580, PAPLA_00369, PAPLA_02883, PAPLA_05564, PAPLA_01906, PAPLA_05450, PAPLA_02186, PAPLA_04700, PAPLA_06127, PAPLA_00539